Regulon: IscR regulon
Organism: Alcanivorax borkumensis SK2
Source: RegPrecise 3
Regulator type: Transcription factor
Regulation mode: activator (repressor)
Size: 11 genes in 4 operons
Method: comparative genomics reconstruction; positions are relative to the first gene's start codon
Biological process: Iron-sulfur cluster biogenesis
Effector: Iron-sulfur cluster redox state
Regulator family: Rrf2
Regulator locus tag: ABO_1873
Regulog: IscR - Oceanospirillales/Alteromonadales

Regulated operons:
Operon erpA
  Site: ATTCTTGACTGTTTTAGTCGGGTAC at 9 (score 5.8)
  erpA (ABO_0362): ErpA, essential respiratory protein A / probable iron binding protein from the HesB_IscA_SufA family
Operon nfuA
  Site: GTACCTGACTAAAATAGTCAGGAAA at -101 (score 5.5)
  nfuA (ABO_1190): NfuA Fe-S protein maturation
Operon iscR-iscS
  Site: ATACTTGACCAAATTGCTCAGGATT at -66 (score 6)
  iscR (ABO_1873): Iron-sulfur cluster regulator IscR
  iscS (ABO_1872): Cysteine desulfurase (EC 2.8.1.7), IscS subfamily
Operon sufB-sufC-sufD-sufS-sufA-sufT-sufE
  Site: ATACCCGACTAAATTACTCTGGTAT at -45 (score 6.2)
  sufB (ABO_1865): Iron-sulfur cluster assembly protein SufB
  sufC (ABO_1866): Iron-sulfur cluster assembly ATPase protein SufC
  sufD (ABO_1867): Iron-sulfur cluster assembly protein SufD
  sufS (ABO_1868): Cysteine desulfurase (EC 2.8.1.7), SufS subfamily
  sufA (ABO_1869): Iron binding protein SufA for iron-sulfur cluster assembly
  sufT (ABO_1870): Iron sulfur cluster assembly protein SufT
  sufE (ABO_1871): Sulfur acceptor protein SufE for iron-sulfur cluster assembly
